regenerating islet-derived protein 1/2/3
KEGG ortholog K25727
Symbol: REG1_2_3

Functional classification:
- KEGG Orthology (KO) > Brite Hierarchies > Protein families: signaling and cellular processes > Lectins
- Lectins > C-Type lectins > Others

Genes in model organisms:
- Homo sapiens (human): REG3G, REG3A, REG1A, REG1B
- Mus musculus (house mouse): Reg3b, Reg1, Reg2, Reg3a, Reg3g, Reg3d
- Rattus norvegicus (rat): Reg3a, Reg3b, Reg3g, Reg1a

References:
- Watanabe T et al. Complete nucleotide sequence of human reg gene and its expression in normal and tumoral tissues. The reg protein, pancreatic stone protein, and pancreatic thread protein are one and the same product of the gene. J Biol Chem 265:7432-9 (1990) PMID:2332435
- Moriizumi S et al. Isolation, structural determination and expression of a novel reg gene, human regI beta. Biochim Biophys Acta 1217:199-202 (1994) PMID:8110835
- Mukherjee S et al. Regulation of C-type lectin antimicrobial activity by a flexible N-terminal prosegment. J Biol Chem 284:4881-8 (2009) doi:10.1074/jbc.M808077200
- Narushima Y et al. Structure, chromosomal localization and expression of mouse genes encoding type III Reg, RegIII alpha, RegIII beta, RegIII gamma. Gene 185:159-68 (1997) PMID:9055810
